bis(sulfosuccinimidyl)suberate
Homo sapiens, Comparative Toxicogenomics Database, MeSH C035760

Interactions in context:
- HGF protein promotes the reaction [bis(sulfosuccinimidyl)suberate promotes the reaction [MET protein binds to MET protein]] (PMID 25971889)
- Quercetin inhibits the reaction [HGF protein promotes the reaction [bis(sulfosuccinimidyl)suberate promotes the reaction [MET protein binds to MET protein]]] (PMID 25971889)
- bis(sulfosuccinimidyl)suberate promotes the reaction [MET protein binds to MET protein] (PMID 25971889)
- Quercetin inhibits the reaction [bis(sulfosuccinimidyl)suberate promotes the reaction [MET protein binds to MET protein]] (PMID 25971889)
